Pathway figure: Polydeoxyribonucleotide (PDRN) treatment in IL-1Beta-induced impairment of chondrogenic differentiation
Paper: Polydeoxyribonucleotide ameliorates IL-1β-induced impairment of chondrogenic differentiation in human bone marrow-derived mesenchymal stem cells. Ahreum Baek, et al. Sci Rep. 2024;14(NA). PMC11525668, F8
Automatic matches of the figure's words to Homo sapiens gene names (unchecked): IL1B, NFKB1, IL13, PRKAR1A, PRKAR1B, PRKAR2A, PRKAR2B, PRKACA, PRKACB, PRKACG, CREB1, CREB3, CREB5, CREB3L1, CREB3L2, CREB3L3, CREB3L4, CREM, ATF1, ATF2, ADORA2A, CAMP

Caption: Schematic diagram of polydeoxyribonucleotide (PDRN) treatment in IL-1β-induced impairment of chondrogenic differentiation. PDRN protects against IL-1β-induced inflammation and promotes chondrogenic differentiation of hBMSCs by activating the cAMP/PKA/CREB pathway and inhibiting NF-κB activation. Binding of PDRN to the adenosine A2A purigenic receptor activates the downstream kinase cascade which ultimately results in CREB-mediated suppression of NF-kB. Inhibition of this pathway prevents suppression of growth factors necessary for chondrocyte development such as growth hormone (GH) and insulin-like growth factor 1 (IGF-1) as well as bone morphogenic protein 2 (BMP2) expression. Suppression of these factors normally leads to apoptosis and catabolism. Thus, PDRN action via the A2A receptor effectively prevents apoptosis and supports development and differentiation of hBMSCs
